Possible Mus musculus genes, matched automatically to the figure's text: gs, Gs, oh

Caption: The schema shows that EP2 receptors have a biased ability to activate the Gαs‐protein/cAMP‐mediated pathway, whereas EP4 receptors have biased activity for the Gαi‐protein/ERKs‐mediated pathway. Along with β‐catenin/TCF‐mediated signaling, EP2 receptors have the ability to intrinsically activate the Gαs‐protein/cAMP‐mediated pathway, whereas EP4 receptors have strong biased activity for the Gαi‐protein/ERKs‐mediated pathway.
Paper: The Gαs‐protein‐mediated pathway may be steadily stimulated by prostanoid EP2 receptors, but not by EP4 receptors. Keijo Fukushima, et al. FEBS Open Bio. 2022 Apr;12(4):775-783. PMC8972045, F2
Pathway figure: GAs‐protein‐mediated pathway may be steadily stimulated by prostanoid EP2 receptors, but not by EP4 receptors
